Organism: Homo sapiens

Regulation collected from pathway and interaction resources:
1. Binding partners, no direction known: KRTAP1-5 [HuRI, IntAct; PMID 27107012, 32296183]; KRTAP5-11 [HuRI, IntAct; PMID 32296183]; KRTAP9-3 [HuRI, IntAct; PMID 32296183]

Intercellular roles and location: intracellular

Target: LCE1D
Identifier: Q5T752
Protein name: Late cornified envelope protein 1D